A KEGG ortholog group

[Pathways]
  GABAergic synapse (map04727)

[Functional classification]
  KEGG Orthology (KO) > Brite Hierarchies > Protein families: metabolism > Protein phosphatases and associated proteins
  Protein phosphatases and associated proteins > Protein serine/threonine phosphatases > Phosphoprotein phosphatases (PPPs) > Protein phosphatase-1 > PP1-interacting proteins (PIPs)

This ortholog is inactive phospholipase C-like protein 1.
KEGG ortholog K15375
Symbol: PLCL1, PRIP

[Genes in model organisms]
  Homo sapiens (human): PLCL1
  Mus musculus (house mouse): Plcl1
  Caenorhabditis elegans (nematode): pll-1
  Rattus norvegicus (rat): Plcl1
  Danio rerio (zebrafish): plcl1

[References]
  Kanematsu T et al. A new inositol 1,4,5-trisphosphate binding protein similar to phospholipase C-delta 1. Biochem J 313 ( Pt 1):319-25 (1996) PMID:8546702
  Mohrluder J et al. Structure and potential function of gamma-aminobutyrate type A receptor-associated protein. FEBS J 276:4989-5005 (2009) doi:10.1111/j.1742-4658.2009.07207.x
